Reactions and enzymes of one metabolic pathway
1. AMP + sulfite + glutathione disulfide = adenylyl sulfate + 2 glutathione
   enzyme: adenylyl-sulfate reductase (thioredoxin) (EC 1.8.4.10) [Bacillus subtilis subsp. subtilis str. 168 cysH, cysH1]; adenylyl-sulfate reductase (glutathione) (EC 1.8.4.9) [Arabidopsis thaliana APR1, APR2, APR3]; adenylyl-sulfate reductase (EC 1.8.99.2)
   note: natural substrates
   ids: KEGG R05717; MetaCyc 1.8.4.9-RXN; SABIO-RK 5311; BRENDA BR29461
2. hydrogen sulfide + 3 oxidized ferredoxin + 3 H2O = sulfite + 3 reduced ferredoxin + 6 H+
   enzyme: assimilatory sulfite reductase (ferredoxin) (EC 1.8.7.1) [Arabidopsis thaliana SIR]
   note: natural substrates
   ids: KEGG R00859; MetaCyc SULFITE-REDUCTASE-FERREDOXIN-RXN; SABIO-RK 1195; BRENDA BR40346,BS461616
3. ATP + sulfate = diphosphate + adenylyl sulfate
   enzyme: sulfate adenylyltransferase (EC 2.7.7.4) [Homo sapiens PAPSS1, PAPSS2; Mus musculus Papss1, Papss2; Saccharomyces cerevisiae S288C MET3; Escherichia coli K-12 cysD, cysN; Arabidopsis thaliana APS1, APS2, APS3, APS4; Bacillus subtilis subsp. subtilis str. 168 sat, yitA]
   note: natural substrates
   ids: KEGG R00529; MetaCyc SULFATE-ADENYLYLTRANS-RXN; SABIO-RK 947; BRENDA BR47884
Gene names in square brackets are Swiss-Prot proteins with that EC number.

Pathway: assimilatory sulfate reduction II (MetaCyc pathway; reactions matched in BKMS-react)